STEAP1B (Homo sapiens): relations recorded in Comparative Toxicogenomics Database
Pathway Commons computed the links between genes from records about chemicals. Many just mean that two genes share a chemical or a treatment in the cited papers.

STEAP1B has its expression controlled by NOG [PMID 27188386].
STEAP1B is affected by 2,2',5,5'-tetrachlorobiphenyl [PMID 36804509]; Dasatinib [PMID 20579391]; aflatoxin B1 [PMID 27153756, 30157460]; benzo[a]pyrene [PMID 27901495, 30157460, 32234424]; dioxygen [PMID 26516004]; dorsomorphin [PMID 27188386]; entinostat [PMID 27188386]; methylarsonous acid [PMID 23487506]; p-chloromercuribenzoic acid [PMID 26272509, 27188386]; phenylmercury acetate [PMID 26272509, 27188386]; silicon dioxide [PMID 25351596]; sodium arsenite [PMID 28589171]; temozolomide [PMID 31758290]; trichostatin A [PMID 24935251]; triclosan [PMID 30510588]; tungsten molecular entity [PMID 28666766]; valproic acid [PMID 23179753, 24383497, 24935251, 25979313, 26272509, 27188386 and 1 more]; vorinostat [PMID 27188386].